Oils, Volatile
Stomoxys calcitrans, Comparative Toxicogenomics Database, MeSH D009822

Effects on cell and tissue processes:
- Oils, Volatile results in increased chemosensory behavior (PMID 23564737)
- Oils, Volatile inhibits the reaction [1-octen-3-ol results in increased flight behavior] (PMID 23564737)
- Oils, Volatile inhibits the reaction [Butyric Acid results in increased flight behavior] (PMID 23564737)
- Oils, Volatile results in decreased flight behavior (PMID 23564737)
- Oils, Volatile results in increased positive regulation of chemorepellent activity (PMID 23564737)
- Oils, Volatile inhibits the reaction [1-octen-3-ol results in increased positive regulation of host-seeking behavior] (PMID 23564737)
- Oils, Volatile inhibits the reaction [Butyric Acid results in increased positive regulation of host-seeking behavior] (PMID 23564737)
- Oils, Volatile results in decreased positive regulation of host-seeking behavior (PMID 23564737)
- 1-octen-3-ol promotes the reaction [Oils, Volatile results in increased response to odorant], in Arthropod Antennae (PMID 23564737)
- Oils, Volatile promotes the reaction [1-octen-3-ol results in increased response to odorant], in Arthropod Antennae (PMID 23564737)
- Oils, Volatile promotes the reaction [Butyric Acid results in increased response to odorant], in Arthropod Antennae (PMID 23564737)
- Oils, Volatile results in increased response to odorant, in Arthropod Antennae (PMID 23564737)
